NAD(+) biosynthesis in Chlorobium phaeobacteroides (strain BS1)

Class: Cofactor biosynthesis

Sub-pathway: deamido-NAD(+) from nicotinate D-ribonucleotide
Step 1 of 1: Probable nicotinate-nucleotide adenylyltransferase, gene nadD (Cphamn1_2488), UniProt B3EQ84, EC 2.7.7.18
  nicotinate beta-D-ribonucleotide + ATP + H(+) = deamido-NAD(+) + diphosphate [RHEA:22860]
  Evidence for the pathway: by sequence model

Sub-pathway: NAD(+) from deamido-NAD(+) (ammonia route)
Step 1 of 1: NH(3)-dependent NAD(+) synthetase, gene nadE (Cphamn1_1813), UniProt B3ELE3, EC 6.3.1.5
  deamido-NAD(+) + NH4(+) + ATP = AMP + diphosphate + NAD(+) + H(+) [RHEA:21188]
  Function: Catalyzes the ATP-dependent amidation of deamido-NAD to form NAD. Uses ammonia as a nitrogen source.
  Evidence for the pathway: by sequence model
